EIF2C1: innate immunity interactions
Curated in InnateDB. Organism: Homo sapiens.

- BMI1 interacts with EIF2C1 (physical association). coimmunoprecipitation, epithelial cell, prostate gland, PMID 24457600; affinity chromatography technology, PMID 24457600
- Complex of 3 interactors (physical association). anti tag coimmunoprecipitation, epithelial cell, embryonic kidney cell line, PMID 22791714
- Complex of 3 interactors (physical association). anti tag coimmunoprecipitation, epithelial cell, kidney cell line, PMID 17267406
- Complex of 3 interactors (physical association; MIR200C rna). coimmunoprecipitation, epithelial cell, osteosarcoma cell line, PMID 25644713
- EIF2C1 interacts with MOV10 (physical association). anti tag coimmunoprecipitation, epithelial cell, embryonic kidney cell line, PMID 22791714
- YY1 interacts with EIF2C1 (physical association). anti bait coimmunoprecipitation, epithelial cell, osteosarcoma cell line, PMID 25644713